Caption: This diagram illustrates how UA is excreted from the body. The kidneys eliminate approximately 70% of UA, while the remaining 30% is excreted through the intestine via the ABCG2 transporter (BCRP). The kidneys handle UA in the proximal tubules, which is involved in reabsorption and secretion. During reabsorption, UA moves from the tubular lumen into epithelial cells through URAT1 (SLC22A12) and OAT4 (SLC22A11), which exchange UA with organic anions and H+ ions, respectively. The voltage-dependent transporter GLUT9a (SLC2A9v1) transfers UA into the bloodstream. During secretion, OAT1 (SLC22A6) and OAT3 (SLC22A8) take up UA from the blood in exchange for α-ketoglutarate (α-KG), whereas NaDC3 maintains the necessary sodium gradient. Subsequently, UA is transported into the tubular lumen by apical transporters including BCRP (ABCG2), MRP4 (ABCC4), NPT1 (SLC17A1), and NPT4 (SLC17A3).ABCG2, ATP-binding cassette subfamily G member 2; ATP, adenosine triphosphate; GLUT9a, glucose transporter 9 isoform a; MRP4, multidrug resistance-associated protein 4; NaDC3, sodium-dependent dicarboxylate transporter 3; NPT1, sodium-dependent phosphate transporter 1; NPT4, sodium-dependent phosphate transporter 4; OAT1, organic anion transporter 1; OAT3, organic anion transporter 3; OAT4, organic anion transporter 4; SMCT1, sodium-coupled monocarboxylate transporter 1; SMCT2, sodium-coupled monocarboxylate transporter 2; URAT1, urate transporter 1
Paper: Role of urate transporters in the kidneys and intestine in uric acid homeostasis. Su Hyun Kim, et al. Kidney Res Clin Pract. 2026 May;45(3). PMC13176910, F2
Pathway figure: Pathways and mechanisms of uric acid (UA) excretion
